Curated chemical-gene interactions, Comparative Toxicogenomics Database (part 1 of 12)
Organism: Rattus norvegicus

The compound deficiency results in increased expression of mRNA:
- Acox1, Acsl4, Akap1, Akr1d1, Akr7a2, Akr7a3, Ap2m1, Aplp2, Casp6, Cd14, Cdk4, Clu, Cpt1a, Cyp2c23, Decr1, Decr2, Dio1, Ephx1, Ces1c, FTL2-PS, Gch1, Gclc, Gclm, Gsr, Gsta3, Gstm1, Gsta5, Hadha, Hfe, Hmgcr, Hnf4a, Klkb1, Krt18, Map1lc3b, Me1, Mt1a, Nqo1, Nr0b2, Prdx6, Ptbp1, Rdh16, Rps6, Rps6kb1, Rup2, Sfxn1, Slc5a6, Sult1c2, Sult2a6, Ugt1a9, Ugt1a2, Ugt1a3, Ugt1a5, UGT1A6, UGT1A7, Ugt1a8, Ugt2b1, Ugt2b35, Ugt2b15, Ywhag (PMID 15345336)
- Aldh1a1, Atp1b1, Bdh2, Cav2, Creg1, Ctps1, Gnl3, Gstp1, Hmox1, Il33, Isg20, Ppan, Ppat, Ppp1r3c, Prim2, Retreg1, Samd4a, Sdf2l1, Sesn2, Sgk2, Slc25a33, Slc9a9, Srxn1, Tes, Tmcc1, Trib3, Tsku, Slc22a28, Zfp367 (PMID 20621112)

The compound deficiency results in decreased expression of mRNA:
- Apol7bl1, Bcl3, Bst2, C5, Cxcl1, Eif2ak2, Extl1, Fahd1, Fasn, Gne, Lrp1, Oaf, Pcsk9, Ptprf, Ptprs, Rbm27, Reln, Rreb1, Scd, Srek1ip1, Thpol1, Xk, Zbtb7b (PMID 20621112)

The compound binds to protein:
- Gsta1 (PMID 10751412)

The compound results in increased expression of mRNA:
- Hmox1 (PMID 12420312)

The compound affects the activity of protein:
- Ngf (PMID 12381813)

Interactions in context:
- [verlukast results in decreased activity of ABCC1 protein] inhibits the reaction [Arsenates results in increased export of the compound] (PMID 23542460)
- ABCC2 protein affects the abundance of the compound (PMID 25450747)
- the compound inhibits the reaction [Methyl Parathion results in decreased activity of ACHE protein] (PMID 20100039)
- the compound inhibits the reaction [arsenite results in increased expression of AKR1B8 protein] (PMID 15175009)
- the compound inhibits the reaction [diphenyldiselenide results in decreased activity of ALAD protein] (PMID 21620807)
- APP protein modified form results in decreased abundance of the compound (PMID 25654502)
- Resveratrol inhibits the reaction [APP protein modified form results in decreased abundance of the compound] (PMID 25654502)
- the compound affects the reaction [AS3MT protein affects the metabolism of arsenic acid] (PMID 15606138)
- the compound affects the reaction [AS3MT protein affects the metabolism of arsenous acid] (PMID 15606138)
- the compound affects the reaction [AS3MT protein affects the metabolism of dimethylarsine] (PMID 15606138)
- the compound affects the reaction [AS3MT protein results in increased chemical synthesis of trimethylarsine] (PMID 15606138)
- the compound affects the reaction [AS3MT protein results in increased chemical synthesis of trimethylarsine oxide] (PMID 15606138)
- the compound inhibits the reaction [Hydrogen Peroxide results in increased activity of CASP3 protein] (PMID 15683462)
- the compound inhibits the reaction [JP8 aviation fuel results in increased activity of CASP3 protein] (PMID 11969376)
- the compound inhibits the reaction [diphenyldiselenide results in decreased activity of CAT protein] (PMID 21620807)
- the compound inhibits the reaction [sodium arsenite results in decreased activity of CAT protein] (PMID 20580664)
- the compound inhibits the reaction [tetrabromobisphenol A results in decreased activity of CAT protein] (PMID 27718046)
- CDO1 protein results in increased abundance of the compound (PMID 23665415)
- the compound inhibits the reaction [Sodium Chloride results in increased expression of CLDN4 mRNA] (PMID 23816505)
- the compound inhibits the reaction [Sodium Chloride results in increased expression of CLDN4 protein] (PMID 23816505)
- the compound inhibits the reaction [arsenite results in increased expression of CRYAB protein] (PMID 15175009)
- [CYP2A2 protein co-treated with NADP co-treated with the compound] results in increased glutathionylation of and results in increased activity of 7-methoxy-N-((6-(3-methylisothiazol-5-yl)-(1,2,4)triazolo(4,3-b)pyridazin-3-yl)methyl)-1,5-naphthyridin-4-amine (PMID 20825217)
- 1-phenylimidazole inhibits the reaction [[[[CYP2E1 protein results in increased oxidation of furan] which results in increased chemical synthesis of malealdehyde] which co-treated with the compound] results in increased glutathionylation of malealdehyde] (PMID 21842885)
- [[[CYP2E1 protein results in increased oxidation of furan] which results in increased chemical synthesis of malealdehyde] which co-treated with the compound] results in increased glutathionylation of malealdehyde (PMID 21842885)
- [the compound co-treated with [CYP2E1 protein results in increased metabolism of Phenol]] results in increased chemical synthesis of [the compound binds to hydroquinone metabolite] (PMID 8211999)
- [CYP3A2 protein co-treated with NADP co-treated with the compound] results in increased glutathionylation of and results in increased activity of 7-methoxy-N-((6-(3-methylisothiazol-5-yl)-(1,2,4)triazolo(4,3-b)pyridazin-3-yl)methyl)-1,5-naphthyridin-4-amine (PMID 20825217)
- [CYP3A23-3A1 protein co-treated with NADP co-treated with the compound] results in increased glutathionylation of and results in increased activity of 7-methoxy-N-((6-(3-methylisothiazol-5-yl)-(1,2,4)triazolo(4,3-b)pyridazin-3-yl)methyl)-1,5-naphthyridin-4-amine (PMID 20825217)
- the compound inhibits the reaction [Cadmium results in increased expression of DUSP1 mRNA] (PMID 18573614)
- the compound inhibits the reaction [Cadmium results in increased expression of DUSP1 protein] (PMID 18573614)
- EGF protein affects the abundance of the compound (PMID 10544272)
- EPO protein inhibits the reaction [Doxorubicin results in decreased abundance of the compound] (PMID 16405037)
- 2-tert-butylhydroquinone promotes the reaction [FGF1 protein results in increased abundance of and results in increased secretion of the compound] (PMID 16524372)
- FGF1 protein results in increased abundance of and results in increased secretion of the compound (PMID 16524372)
- [Buthionine Sulfoximine results in decreased abundance of the compound] promotes the reaction [manganese chloride results in increased expression of and results in increased secretion of FN1 protein] (PMID 19524604)
- [S-ethyl glutathione results in increased abundance of the compound] inhibits the reaction [manganese chloride results in increased expression of and results in increased secretion of FN1 protein] (PMID 19524604)
- [S-ethyl glutathione results in increased abundance of the compound] inhibits the reaction [manganese chloride results in increased expression of FN1 mRNA] (PMID 19524604)
- FNDC5 protein results in increased abundance of the compound (PMID 32165127)
- the compound inhibits the reaction [sodium arsenite results in decreased expression of FSHB protein] (PMID 20580664)
- the compound inhibits the reaction [arsenite results in increased expression of FTL1 protein] (PMID 15175009)
- the compound inhibits the reaction [Oxygen deficiency results in increased expression of G6PD mRNA] (PMID 15225644)
- the compound inhibits the reaction [arsenite results in decreased expression of GAPDH protein] (PMID 15175009)
- [HGF protein results in increased activity of GCLC protein] which results in increased chemical synthesis of the compound (PMID 10544272)
- [GLRX protein co-treated with the compound] inhibits the reaction [tert-Butylhydroperoxide results in decreased activity of OGDH protein] (PMID 12680778)
- the compound inhibits the reaction [Methyl Parathion results in increased activity of GPT protein] (PMID 20100039)
- the compound inhibits the reaction [Chlorpyrifos results in decreased activity of GSR protein] (PMID 23172834)
- the compound inhibits the reaction [Cholic Acid binds to [GSTA3 protein co-treated with GSTA1 protein]] (PMID 3783048)
- GSTA1 protein affects the metabolism of [2-hydroxymenthofuran co-treated with the compound] (PMID 10496977)
- [GSTA1 protein binds to GSTA2 protein] which affects the metabolism of the compound (PMID 9877184)
- GSTA2 protein affects the metabolism of [4-chloronitrobenzene analog co-treated with the compound] (PMID 8973562)
- GSTA2 protein affects the metabolism of the compound (PMID 9877184)
- GSTA3 protein affects the metabolism of the compound (PMID 6095330)
- GSTA4 protein affects the metabolism of the compound (PMID 14727915)
- the compound analog binds to and results in decreased activity of GSTM1 protein (PMID 1883342)
- GSTM1 protein affects the metabolism of [4-chloronitrobenzene analog co-treated with the compound] (PMID 8973562)
- GSTM1 protein affects the metabolism of [Dinitrochlorobenzene co-treated with the compound analog] (PMID 2904809)
- GSTM1 protein affects the metabolism of the compound (PMID 6095330)
- GSTM1 protein affects the metabolism of [styrene oxide co-treated with the compound] (PMID 2604743)
- Dinitrochlorobenzene promotes the reaction [GSTM2 protein affects the metabolism of the compound] (PMID 9794801)
- GSTM2 protein affects the metabolism of [4-chloronitrobenzene analog co-treated with the compound] (PMID 8973562)
- GSTM2 protein affects the metabolism of the compound (PMID 8924604)
- GSTM2 protein affects the metabolism of [styrene oxide co-treated with the compound] (PMID 2604743)
- GSTM5 protein affects the metabolism of the compound (PMID 9545290)
- the compound inhibits the reaction [4-hydroxy-2-nonenal results in decreased expression of GSTP1 protein] (PMID 20570720)
- GSTP1 protein affects the metabolism of [4-chloronitrobenzene analog co-treated with the compound] (PMID 8973562)
- GSTP1 protein affects the metabolism of the compound (PMID 9877184)
- GSTT1 protein affects the metabolism of [bromodichloromethane co-treated with the compound] (PMID 14998683)
- GSTT1 protein affects the metabolism of the compound (PMID 14727918)
- HGF protein results in increased abundance of the compound (PMID 10544272)
- the compound inhibits the reaction [arsenite results in increased expression of HMOX1 protein] (PMID 15175009)
- [zinc protoporphyrin results in decreased activity of HMOX1 protein] inhibits the reaction [Resveratrol results in increased abundance of the compound] (PMID 23691207)
- the compound inhibits the reaction [sodium arsenite results in decreased activity of HSD17B1 protein] (PMID 20580664)
- the compound inhibits the reaction [sodium arsenite results in decreased activity of HSD3B1 protein] (PMID 20580664)
- the compound inhibits the reaction [arsenite results in increased expression of HSPA1B protein] (PMID 15175009)
- the compound inhibits the reaction [arsenite results in increased expression of HSPB1 protein] (PMID 15175009)
- the compound inhibits the reaction [falcarindiol binds to and results in increased alkylation of KEAP1 protein] (PMID 20026152)
- LEPR gene mutant form results in increased oxidation of and results in decreased abundance of the compound (PMID 29743445)
- the compound inhibits the reaction [sodium arsenite results in decreased expression of LHB protein] (PMID 20580664)
- the compound inhibits the reaction [Cadmium Chloride results in increased activity of MAPK1 protein] (PMID 15252869)
- the compound inhibits the reaction [cadmium sulfate results in increased phosphorylation of MAPK1 protein] (PMID 22767315)
- the compound inhibits the reaction [pyrrolidine dithiocarbamic acid results in decreased activity of MAPK1 protein] (PMID 10658192)
- the compound inhibits the reaction [Cadmium Chloride results in increased activity of MAPK3 protein] (PMID 15252869)
- the compound inhibits the reaction [cadmium sulfate results in increased phosphorylation of MAPK3 protein] (PMID 22767315)
- the compound inhibits the reaction [cadmium sulfate results in increased phosphorylation of MAPK8 protein] (PMID 22767315)
- the compound inhibits the reaction [cadmium sulfate results in increased phosphorylation of MAPK9 protein] (PMID 22767315)
- Bongkrekic Acid inhibits the reaction [[Diamide co-treated with the compound] results in increased activity of MGST1 protein] (PMID 18634816)
- Cyclosporine inhibits the reaction [[Diamide co-treated with the compound] results in increased activity of MGST1 protein] (PMID 18634816)
- [Diamide co-treated with the compound] results in increased activity of MGST1 protein (PMID 18634816)
- Dithiothreitol inhibits the reaction [[Peroxynitrous Acid co-treated with the compound] results in increased activity of MGST1 protein] (PMID 16386761)
- the compound binds to and results in increased activity of MGST1 protein (PMID 9890956)
- Leukotriene C4 inhibits the reaction [the compound binds to and results in increased activity of MGST1 protein] (PMID 9890956)
- MGST1 protein affects the metabolism of [6-bromoacetyl-2-dimethylaminonaphthalene co-treated with the compound] (PMID 12470677)
- MGST1 protein affects the metabolism of [acrylodan co-treated with the compound] (PMID 12470677)
- [Peroxynitrous Acid co-treated with the compound] results in increased activity of MGST1 protein (PMID 16386761)
- sodium arsenite inhibits the reaction [[Peroxynitrous Acid co-treated with the compound] results in increased activity of MGST1 protein] (PMID 16386761)
- the compound inhibits the reaction [arsenite results in increased expression of MYC mRNA] (PMID 9848127)
- NFE2L2 protein inhibits the reaction [triptolide results in decreased abundance of the compound] (PMID 22820427)
- NFE2L2 protein results in increased abundance of the compound (PMID 16524372)
- N-acetylsphingosine affects the reaction [the compound affects the activity of NGF protein] (PMID 12381813)
- the compound inhibits the reaction [Permethrin results in increased expression of NR4A2 mRNA] (PMID 28943456)
- the compound promotes the reaction [Diamide results in decreased activity of OGDH protein] (PMID 12680778)
- the compound inhibits the reaction [cadmium sulfate results in increased expression of PTGS2 mRNA] (PMID 22767315)
- the compound inhibits the reaction [cadmium sulfate results in increased expression of PTGS2 protein] (PMID 22767315)
- [SLC25A10 protein co-treated with the compound] results in decreased susceptibility to S-(1,2-dichlorovinyl)cysteine (PMID 12388626)
- [SLC25A10 protein co-treated with the compound] results in decreased susceptibility to tert-Butylhydroperoxide (PMID 12388626)
- SLC25A10 protein results in increased uptake of the compound (PMID 12388626)
- the compound inhibits the reaction [manganese chloride promotes the reaction [SNCA protein binds to SNCA protein binds to SNCA protein]] (PMID 23353026)
- diphenyleneiodonium inhibits the reaction [TGFB1 protein results in decreased abundance of the compound] (PMID 14732287)
- Rotenone inhibits the reaction [TGFB1 protein results in decreased abundance of the compound] (PMID 14732287)
- TGFB1 protein results in decreased abundance of the compound (PMID 11260395, 14732287)
- TNF protein affects the abundance of the compound (PMID 9374527)
- the compound affects the reaction [Arsenic Trioxide results in decreased activity of TXNRD1 protein] (PMID 17640917)
- the compound inhibits the reaction [[Mitomycin co-treated with NADP] results in decreased activity of TXNRD1 protein] (PMID 22694104)
- the compound inhibits the reaction [N-acetyl-4-benzoquinoneimine results in decreased activity of TXNRD1 protein] (PMID 24661219)
- the compound inhibits the reaction [Alitretinoin results in increased expression of UCP1 mRNA] (PMID 12414803)
- the compound inhibits the reaction [Rosiglitazone results in increased expression of UCP1 mRNA] (PMID 12414803)
- the compound inhibits the reaction [[pirinixic acid results in increased expression of UCP2 protein] which results in increased abundance of Hydrogen Peroxide] (PMID 19361538)
- [Xanthine co-treated with XDH protein] results in increased abundance of the compound (PMID 7743507)

Effects on cell and tissue processes:
- [Ciprofloxacin results in decreased antioxidant activity] which results in decreased abundance of the compound, in Brain (PMID 25902267)
- the compound inhibits the reaction [phosphoramide mustard results in increased apoptotic chromosome condensation], in Ovarian Follicle, Oocytes (PMID 25070981)
- cobaltous chloride inhibits the reaction [the compound deficiency results in increased apoptotic process], in Embryonic Structures, Cerebral Cortex, Neurons, Cells, Cultured (PMID 10559391)
- Deferoxamine inhibits the reaction [the compound deficiency results in increased apoptotic process], in Embryonic Structures, Cerebral Cortex, Neurons, Cells, Cultured (PMID 10559391)
- the compound deficiency results in increased apoptotic process, in Embryonic Structures, Cerebral Cortex, Neurons, Cells, Cultured (PMID 10559391)
- the compound inhibits the reaction [bornyl caffeate results in increased apoptotic process], in PC12 Cells (PMID 24907532)
- the compound inhibits the reaction [Doxorubicin results in increased apoptotic process], in Myocytes, Cardiac, Cells, Cultured (PMID 12628736)
- the compound inhibits the reaction [Nicotine results in increased apoptotic process], in Myocytes, Cardiac (PMID 20339300)
- the compound inhibits the reaction [Spermine results in increased apoptotic process], in Brain, Microglia, Cells, Cultured (PMID 16019149)
- Mimosine inhibits the reaction [the compound deficiency results in increased apoptotic process], in Embryonic Structures, Cerebral Cortex, Neurons, Cells, Cultured (PMID 10559391)
- the compound inhibits the reaction [tetrabromobisphenol A affects calcium ion homeostasis], in Cerebellum, Neurons, Cells, Cultured (PMID 27718046)
- [bastadin 12 co-treated with Dizocilpine Maleate co-treated with Ryanodine] promotes the reaction [the compound inhibits the reaction [tetrabromobisphenol A results in increased cell death]], in Cerebellum, Neurons, Cells, Cultured (PMID 27718046)
- the compound inhibits the reaction [15-deoxy-delta(12,14)-prostaglandin J2 results in increased cell death], in Neurons (PMID 23973622)
- the compound inhibits the reaction [4-hydroxy-2-nonenal results in increased cell death], in Dentate Gyrus, Neurons, Cells, Cultured (PMID 15488314)
- the compound inhibits the reaction [Azathioprine results in increased cell death], in Hepatocytes, Cells, Cultured (PMID 11738103)
- the compound inhibits the reaction [cobaltous chloride results in increased cell death], in Organ of Corti, Hair Cells, Auditory (PMID 25820916)
- the compound inhibits the reaction [Hypochlorous Acid results in increased cell death], in Myocytes, Cardiac, Cells, Cultured (PMID 16142696)
- the compound inhibits the reaction [Prostaglandin D2 results in increased cell death], in Neurons (PMID 23973622)
- the compound inhibits the reaction [tetrabromobisphenol A results in increased cell death], in Cerebellum, Neurons, Cells, Cultured (PMID 27718046)
- the compound inhibits the reaction [trimethyltin results in increased cell death], in Cerebellum, Neurons, Cells, Cultured (PMID 11835622)
- the compound inhibits the reaction [Zinc results in increased cell death], in Astrocytes, Cells, Cultured (PMID 11880902)
- [[Lithium co-treated with Valproic Acid] results in increased abundance of the compound] inhibits the reaction [Hydrogen Peroxide results in increased cell death], in Cerebral Cortex, Cells, Cultured (PMID 17184924)
- [bastadin 12 co-treated with Dizocilpine Maleate co-treated with Ryanodine] promotes the reaction [the compound inhibits the reaction [tetrabromobisphenol A results in decreased cell population proliferation]], in Cerebellum, Neurons, Cells, Cultured (PMID 27718046)
- the compound inhibits the reaction [manganese chloride results in decreased cell population proliferation], in Astrocytes, Cell Line, Tumor (PMID 21704098)
- the compound inhibits the reaction [tetrabromobisphenol A results in decreased cell population proliferation], in Cerebellum, Neurons, Cells, Cultured (PMID 27718046)
- [Buthionine Sulfoximine results in decreased cell redox homeostasis] which results in decreased abundance of the compound, in Myoblasts, Cardiac, Cell Line (PMID 31445075)
- [Glyphosate results in decreased cell redox homeostasis] which results in decreased abundance of the compound, in Liver (PMID 30821249)
- MitoTEMPO inhibits the reaction [[Sunitinib results in decreased cell redox homeostasis] which results in decreased abundance of the compound], in Myoblasts, Cardiac, Cell Line (PMID 31445075)
- [oleuropein results in increased cell redox homeostasis] which results in increased abundance of the compound, in Paraventricular Hypothalamic Nucleus (PMID 27847271)
- Quercetin inhibits the reaction [[Glyphosate results in decreased cell redox homeostasis] which results in decreased abundance of the compound], in Liver (PMID 30821249)
- [Sunitinib results in decreased cell redox homeostasis] which results in decreased abundance of the compound, in Myoblasts, Cardiac, Cell Line (PMID 31445075)
- the compound affects the reaction [methylmercuric chloride affects cellular metabolic process], in Cerebellum, Astrocytes, Cells, Cultured (PMID 36813253)
- the compound results in increased cellular metabolic process, in Cerebellum, Astrocytes, Cells, Cultured (PMID 36813253)
- [[Gallic Acid results in decreased cellular response to gamma radiation] which affects detection of oxidative stress] which affects the abundance of the compound, in Kidney (PMID 38894622)
- [[N-(4-methoxybenzyl)-N'-(5-nitro-1,3-thiazol-2-yl)urea results in decreased cellular response to gamma radiation] which affects detection of oxidative stress] which affects the abundance of the compound, in Kidney (PMID 38894622)
- [Amifostine results in decreased cellular response to ionizing radiation] which results in increased abundance of the compound, in Kidney (PMID 36455263)
- [[Asian ginseng co-treated with Amifostine] results in decreased cellular response to ionizing radiation] which results in increased abundance of the compound, in Kidney (PMID 36455263)
- [Asian ginseng results in decreased cellular response to ionizing radiation] which results in increased abundance of the compound, in Kidney (PMID 36455263)
- the compound results in increased cellular response to lead ion, in Brain, Endoplasmic Reticulum (PMID 29170096)
- the compound inhibits the reaction [3-butyl-1-phenyl-2-(phenyltelluro)oct-2-en-1-one results in decreased creatine kinase activity], in Cerebral Cortex, Cytoplasm (PMID 20809551)
- the compound inhibits the reaction [3-butyl-1-phenyl-2-(phenyltelluro)oct-2-en-1-one results in decreased creatine kinase activity], in Cerebral Cortex, Mitochondria (PMID 20809551)
- the compound inhibits the reaction [3-butyl-1-phenyl-2-(phenyltelluro)oct-2-en-1-one results in decreased creatine kinase activity], in Cerebellum, Cytoplasm (PMID 20809551)
- the compound inhibits the reaction [3-butyl-1-phenyl-2-(phenyltelluro)oct-2-en-1-one results in decreased creatine kinase activity], in Cerebellum, Mitochondria (PMID 20809551)
- the compound inhibits the reaction [[3-butyl-1-phenyl-2-(phenyltelluro)oct-2-en-1-one results in decreased creatine kinase activity] which results in decreased phosphocreatine catabolic process], in Cerebral Cortex, Cytoplasm (PMID 20809551)
- the compound inhibits the reaction [[3-butyl-1-phenyl-2-(phenyltelluro)oct-2-en-1-one results in decreased creatine kinase activity] which results in decreased phosphocreatine catabolic process], in Cerebral Cortex, Mitochondria (PMID 20809551)
- the compound inhibits the reaction [[3-butyl-1-phenyl-2-(phenyltelluro)oct-2-en-1-one results in decreased creatine kinase activity] which results in decreased phosphocreatine catabolic process], in Cerebellum, Cytoplasm (PMID 20809551)
- the compound inhibits the reaction [[3-butyl-1-phenyl-2-(phenyltelluro)oct-2-en-1-one results in decreased creatine kinase activity] which results in decreased phosphocreatine catabolic process], in Cerebellum, Mitochondria (PMID 20809551)
- 1,2-Dihydroxybenzene-3,5-Disulfonic Acid Disodium Salt inhibits the reaction [[9,10-Dimethyl-1,2-benzanthracene results in increased detection of oxidative stress] which results in decreased abundance of the compound], in Mammary Glands, Animal (PMID 39214269)
- 1,2-Dihydroxybenzene-3,5-Disulfonic Acid Disodium Salt promotes the reaction [Doxorubicin inhibits the reaction [[9,10-Dimethyl-1,2-benzanthracene results in increased detection of oxidative stress] which results in decreased abundance of the compound]], in Mammary Glands, Animal (PMID 39214269)
- 18alpha-glycyrrhetinic acid inhibits the reaction [[bisphenol A results in increased detection of oxidative stress] which results in decreased abundance of the compound], in Liver (PMID 39722417)
- 18alpha-glycyrrhetinic acid inhibits the reaction [[bisphenol A results in increased detection of oxidative stress] which results in decreased abundance of the compound], in Kidney (PMID 39722417)
- 2-(2-amino-3-methoxyphenyl)-4H-1-benzopyran-4-one inhibits the reaction [Trimetazidine inhibits the reaction [[Paclitaxel results in increased detection of oxidative stress] which results in decreased abundance of the compound]], in Sciatic Nerve (PMID 35662665)
- [3-nitropropionic acid affects detection of oxidative stress] which results in decreased abundance of the compound, in Corpus Striatum (PMID 37116597)
- 4-benzyl-2-methyl-1,2,4-thiadiazolidine-3,5-dione inhibits the reaction [[Glucose results in increased detection of oxidative stress] which results in decreased abundance of the compound], in Myocytes, Cardiac, Cell Line (PMID 33764184)
- [4-fluoromethamphetamine results in increased detection of oxidative stress] which results in decreased abundance of the compound, in Hepatocytes, Cells, Cultured (PMID 34655687)
- 5,7,3',4'-tetramethylluteolin inhibits the reaction [[Methotrexate results in increased detection of oxidative stress] which results in decreased abundance of the compound], in Liver (PMID 33530773)
- 5,7,3',4'-tetramethylluteolin inhibits the reaction [[Methotrexate results in increased detection of oxidative stress] which results in decreased abundance of the compound], in Kidney (PMID 33530773)
- 7-hydroxycoumarin inhibits the reaction [[Glycerol results in increased detection of oxidative stress] which results in decreased abundance of the compound], in Kidney (PMID 34409680)
- 7-hydroxycoumarin inhibits the reaction [[Streptozocin results in increased detection of oxidative stress] which results in decreased abundance of the compound], in Myocardium (PMID 36650709)
- [9,10-Dimethyl-1,2-benzanthracene co-treated with 1,2-Dihydroxybenzene-3,5-Disulfonic Acid Disodium Salt] inhibits the reaction [[Doxorubicin results in increased detection of oxidative stress] which results in decreased abundance of the compound], in Heart (PMID 39214269)
- [[9,10-Dimethyl-1,2-benzanthracene co-treated with 1,2-Dihydroxybenzene-3,5-Disulfonic Acid Disodium Salt] results in increased detection of oxidative stress] which results in decreased abundance of the compound, in Heart (PMID 39214269)
- [[9,10-Dimethyl-1,2-benzanthracene co-treated with Doxorubicin] results in increased detection of oxidative stress] which results in decreased abundance of the compound, in Heart (PMID 39214269)
- [9,10-Dimethyl-1,2-benzanthracene results in increased detection of oxidative stress] which results in decreased abundance of the compound, in Mammary Glands, Animal (PMID 39214269)
- [Acetaminophen results in increased detection of oxidative stress] which results in decreased abundance of the compound, in Liver (PMID 32909844)
- [acetamiprid results in increased detection of oxidative stress] which results in decreased abundance of the compound, in Myocardium (PMID 39067744)
- Acrylamide promotes the reaction [[elaidic acid results in increased detection of oxidative stress] which results in decreased abundance of the compound], in Hepatic Stellate Cells, Cell Line, Transformed (PMID 38740238)
- [Acrylamide results in increased detection of oxidative stress] which results in decreased abundance of the compound, in Spinal Cord (PMID 36657526)
- [Acrylamide results in increased detection of oxidative stress] which results in decreased abundance of the compound, in Kidney (PMID 38348719)
- [Acrylamide results in increased detection of oxidative stress] which results in decreased abundance of the compound, in Hepatic Stellate Cells, Cell Line, Transformed (PMID 38740238)
- Adenosine Triphosphate inhibits the reaction [[Sunitinib results in increased detection of oxidative stress] which results in decreased abundance of the compound] (PMID 32677474)
- agomelatine inhibits the reaction [[[Cadmium Chloride results in increased abundance of Cadmium] which results in increased detection of oxidative stress] which results in decreased abundance of the compound], in Lung (PMID 37819390)

Compound: Glutathione (MeSH D005978)
